Organism: Homo sapiens
Source: miRTarBase
Content: experimentally tested microRNA to target interactions; genes are those of the organism named

Weak evidence from HITS-CLIP, PMID 19536157 (2):
GTF2A1, SCOC

Weak evidence from HITS-CLIP, PMID 23313552 (1):
ATP6AP1

Weak evidence from HITS-CLIP, PMID 23824327 (6):
MCM8, TTC28, LMAN1, PKHD1, SLC35E2A, ZNF621

Weak evidence from PAR-CLIP, PMID 20371350 (2):
ZXDA HMGB1

Weak evidence from PAR-CLIP, PMID 21572407 (5):
- HMGA2 (high mobility group AT-hook 2)
- YOD1 (YOD1 deubiquitinase)
- VEZF1 (vascular endothelial zinc finger 1)
- TSPAN12 (tetraspanin 12)
- FYRD1 (FYRN and FYRC domains INO80 complex interactor 1)

Weak evidence from PAR-CLIP, PMID 22012620 (5):
OIP5, MED13, DDHD2, TIGD2, UBE2N

Weak evidence from PAR-CLIP, PMID 22291592 (1):
DYRK1B

Weak evidence from PAR-CLIP, PMID 23446348 (7):
C3orf62, FARSB, MYPN, SEPTIN2, SYNPO2L, TIMELESS, UBXN2A

Weak evidence from PAR-CLIP, PMID 23592263 (9):
PKM NUFIP2 TM9SF3 RPUSD2 RAB30 SIX4 SMOX CEBPD IPPK

Weak evidence from PAR-CLIP, PMID 24398324 (2):
LYRM2, ZC3H11A

Weak evidence from PAR-CLIP, PMID 26701625 (3):
ATPAF1, GATM, LMNB2

Weak evidence from PAR-CLIP, PMID 27292025 (2):
- CD9 (CD9 molecule)
- IGSF8 (immunoglobulin superfamily member 8)

microRNA: hsa-miR-4727-3p
